# IFNA1
Type: protein
Organism: Homo sapiens
Identifier: P01562

Targets:
1. IFNA1 stabilizes ISGF3 complex (complex) (indirect). PMID 22171011
2. IFNA1 up-regulates the activity of IFNAR (complex) by binding. PMID 11278538
3. IFNA1 up-regulates IFNAR1 by binding. PMID 8181059
4. IFNA1 up-regulates the activity of IFNAR2 by binding. PMID 11278538
5. IFNA1 up-regulates IFNAR2 by binding. PMID 11278538